Candidate Homo sapiens genes, from OCR of the figure and alias matching: TLR4, MYD88, TRAF6, SIRT1

Caption: Important signal pathways in the modulation of microglia polarization. Activated TLR4 associates with MyD88 to induce the autophosphorylation of IRAK, which interacts with TRAF6. TRAF6 then activates the TAK1, activating two major pro-inflammatory pathways, IKK/IκB/NF-κB and MAPK (including ERK, JNK, p38)/AP-1 signaling pathways, thus the pro-inflammatory genes transcribe. Activated JAK induces the phosphorylation of STAT, and STAT1&STAT3 induce expression of pro-inflammatory mediators and negative feedback regulator SOCS. While STAT6 is involved in microglial M2 polarization. Calcium/CaMKKβ/AMPK signaling pathway is activated by Ca2+/CaM or LKB1, the latter is activated by increased AMP/ATP ratio. AMPK activates Sirt1, leading to the activation of PGC-1α, while AMPK also phosphorylates PGC-1α directly. PGC-1α interacts with PPAR-γ, which is involved in IL-4-induced M2 polarization. PPAR-γ antagonizes AP-1, NF-κB, and STAT1. GPCR and phosphorylated JAK could activate PI3K/AKT pathway. AKT prevents AMPK activation, and ERK and AKT inhibit each other.
Paper: Microglia Polarization From M1 to M2 in Neurodegenerative Diseases. Shenrui Guo, et al. Front Aging Neurosci. 2022;14:815347. PMC8888930, F1
Pathway figure: Microglia Polarization From M1 to M2 in Neurodegenerative Diseases
